Reaction: alpha-D-ribulose (MNXM1371691) + ATP (MNXM3) = D-ribulose 5-phosphate (MNXM145) + H(+) (MNXM1) + ADP (MNXM40333)
Mass and charge balanced.
Compounds:
- alpha-D-ribulose (MNXM1371691; chebi:28552), C5H10O5, charge 0, SMILES OC[C@]1(O)OC[C@@H](O)[C@H]1O
- ATP (MNXM3; chebi:30616), C10H12N5O13P3, charge -4, SMILES NC1=NC=NC2=C1N=CN2[C@@H]1O[C@H](COP(=O)([O-])OP(=O)([O-])OP(=O)([O-])[O-])[C@@H](O)[C@H]1O
- D-ribulose 5-phosphate (MNXM145; chebi:58121), C5H9O8P, charge -2, SMILES O=C(CO)[C@H](O)[C@H](O)COP(=O)([O-])[O-]
- H(+) (MNXM1; mnx:PROTON), H, charge 1, SMILES [H+]
- ADP (MNXM40333; chebi:456216), C10H12N5O10P2, charge -3, SMILES NC1=NC=NC2=C1N=CN2[C@@H]1O[C@H](COP(=O)([O-])OP(=O)([O-])[O-])[C@@H](O)[C@H]1O

The same reaction in each source database:
- KEGG: ATP + D-Ribulose <=> ADP + D-Ribulose 5-phosphate
- ModelSEED: ATP + D-Ribulose = ADP + H+ + D-Ribulose5-phosphate
- ModelSEED: ATP + alpha-D-Ribulose = ADP + H+ + D-Ribulose5-phosphate

Names: ATP:D-ribulose 5-phosphotransferase; D-ribulokinase; D-ribulokinase (phosphorylating); D-ribulokinase (reversible); R01526; ribulokinase
EC numbers: 2.7.1.16 (ribulokinase); 2.7.1.47 (D-ribulokinase)
Source identifiers: KEGG R01526, ModelSEED rxn01114, ModelSEED rxn15219
MetaNetX MNXR197754
